ALOXE3 mutation
KEGG variant 59344v1, Homo sapiens
Type: Loss of function
Gene: ALOXE3  hydroperoxide isomerase ALOXE3 isoform 2

Variations:
mutations; OmimVar: 607206

Networks:
Cornified envelope formation (nt06545)

Diseases:
Autosomal recessive congenital ichthyosis (H00734)

References:
Lesueur F et al. Novel mutations in ALOX12B in patients with autosomal recessive congenital ichthyosis and evidence for genetic heterogeneity on chromosome 17p13. J Invest Dermatol 127:829-34 (2007) PMID:17139268
